Data on one enzyme class from the literature (BRENDA) (part 1 of 3)
Reaction: acetyl-CoA + a [Co(I) corrinoid Fe-S protein] = CO + CoA + a [methyl-Co(III) corrinoid Fe-S protein]
Reaction and mechanism in Moorella thermoacetica: acetyl-CoA + a [Co(I) corrinoid Fe-S protein] = CO + CoA + a [methyl-Co(III) corrinoid Fe-S protein] (pathway) [Lu 1991, Roberts 1992, Lu 1990, Kasmi 1994, Tan 2002, Tan 2003]; acetyl-CoA + a [Co(I) corrinoid Fe-S protein] = CO + CoA + a [methyl-Co(III) corrinoid Fe-S protein] (Enzyme accepts the methyl group from the methylated corrinoid/iron-sulfur protein, binds a carbonyl group from CO, CO2, or the carboxyl of pyruvate, and binds coenzyme A. Then the enzyme catalyses the synthesis of acetyl-CoA from these enzyme bound groups. Additionally the enzyme catalyses two exchange reactions between the methylated corrinoid/iron-sulfur protein and methylated enzyme and between methylated enzyme and the methyl moiety of acetyl-CoA.) [Lu 1991, Lu 1990]; acetyl-CoA + a [Co(I) corrinoid Fe-S protein] = CO + CoA + a [methyl-Co(III) corrinoid Fe-S protein] (the enzyme-bound complex is an [NiFe3-4S4]-acetyl complex) [Lu 1991]; acetyl-CoA + a [Co(I) corrinoid Fe-S protein] = CO + CoA + a [methyl-Co(III) corrinoid Fe-S protein] (enzyme contains binding sites for the methyl, carbonyl, and CoA moieties of acetyl-CoA and catalyses the assembly of acetyl-CoA from these enzyme-bound groups, under optimal conditions the rate-limiting step involves methylation of enzyme by the methylated corrinoid/iron-sulfur protein) [Roberts 1992]; acetyl-CoA + a [Co(I) corrinoid Fe-S protein] = CO + CoA + a [methyl-Co(III) corrinoid Fe-S protein] (the FeS cluster is present to relay electrons from enzyme to CO) [Menon 1998, Menon 1999]; acetyl-CoA + a [Co(I) corrinoid Fe-S protein] = CO + CoA + a [methyl-Co(III) corrinoid Fe-S protein] (the transfer of methyl group to enzyme occurs by SN2-type nucleophilic displacement, not a radical, reaction) [Menon 1998, Menon 1999]; acetyl-CoA + a [Co(I) corrinoid Fe-S protein] = CO + CoA + a [methyl-Co(III) corrinoid Fe-S protein] (kinetics of methyl group transfer between the cobalt of the corrinoid/iron-sulfur protein and the nickel of Ni-X-Fe4S4 cluster, called the A-cluster of enzyme, the reaction is reversible) [Tan 2002]; acetyl-CoA + a [Co(I) corrinoid Fe-S protein] = CO + CoA + a [methyl-Co(III) corrinoid Fe-S protein] (the Ni-Fe4S4-5C cluster of enzyme catalyses the reversible reduction of CO2 to CO and is located in the beta-subunit. CO generated at this site migrates through the tunnel to the A-cluster, located in the alpha-subunit, where it reacts with CoA and a methyl group to generate acetyl-CoA. During catalysis, the two sites are mechanistically coupled.) [Tan 2003]
Reaction and mechanism in Moorella thermoacetica: acetyl-CoA + a [Co(I) corrinoid Fe-S protein] = CO + CoA + a [methyl-Co(III) corrinoid Fe-S protein] (The transfer of Co bound methyl group from methylated corrinoid/iron-sulfur protein to acetyl-CoA synthase is an SN2 attack of a nucleophilic center of enzyme, presumably Ni4, on the methyl-Co(III) stat of the corrinoid/iron-sulfur protein, generating Co(I) and methylating acetyl-CoA synthase.) [Seravalli 2001]; acetyl-CoA + a [Co(I) corrinoid Fe-S protein] = CO + CoA + a [methyl-Co(III) corrinoid Fe-S protein] (two electrons are required for reductive activation of enzyme, starting from the oxidized state containing Ni2+. A Ni0 state may form upon reductive activation and reform after each catalytic cycle) [Bramlett 2006]; acetyl-CoA + a [Co(I) corrinoid Fe-S protein] = CO + CoA + a [methyl-Co(III) corrinoid Fe-S protein] (stopped-flow analysis of two steps within the catalytic cycle. Vast majority of enzymes within a population should be in the methylated form suggesting that the following CO insertion step is rate limiting. Reaction rate is most sensitively affected by a change in the rate coefficient associated with the CO insertion step) [Tan 2006a]; acetyl-CoA + a [Co(I) corrinoid Fe-S protein] = CO + CoA + a [methyl-Co(III) corrinoid Fe-S protein] (CoA is the last substrate to bind and CO and the methyl group bind randomly as the first substrate in acetyl-CoA synthesis) [Seravalli 2008]; acetyl-CoA + a [Co(I) corrinoid Fe-S protein] = CO + CoA + a [methyl-Co(III) corrinoid Fe-S protein] (CO migrates to the A-cluster through two pathways, one involving and one not involving the tunnel) [Tan 2008]; acetyl-CoA + a [Co(I) corrinoid Fe-S protein] = CO + CoA + a [methyl-Co(III) corrinoid Fe-S protein] (the methyl and carbonyl groups bind to ACS in a random manner before the strictly ordered binding of the third substrate, CoA, mechanism of acetyl-CoA synthesis by ACS, overview) [Bender 2011]
Natural substrates and products in Moorella thermoacetica: the purified carbon monoxide dehydrogenase, EC 1.2.7.4, from Clostridium thermoaceticum is the only protein required to catalyze a reversible exchange reaction between carbon monoxide and the carbonyl group of acetyl-CoA. Carbon dioxide also exchanges with the C-1 of acetyl-coA, but at a much lower rate than does CO [Ragsdale 1985]; key enzyme in the autotrophic acetyl-CoA pathway, i.e. Wood pathway, enzyme catalyses the final steps in this pathway [Lu 1991, Menon 1998, Lu 1990, Roberts 1989, Kasmi 1994, Menon 1999, Tan 2002]; enzyme and a corrinoid/iron-sulfur protein, methyltransferase and an electron transfer protein such as ferredoxin II play a pivotal role in the conversion of methylhydrofolate, CO, and CoA to acetyl-CoA [Roberts 1992]; the bifuctional enzyme CO dehydrogenase/acetyl-CoA synthase is central to the Wood-Ljungdahl pathway of autotrophic CO2 fixation [Seravalli 2001]; acetyl-CoA + corrinoid protein -> CoA + CO + methylcorrinoid protein [Bender 2011]
Substrates and products in Moorella thermoacetica: CH3-(corrinoid/iron-sulfur protein) + CO + HS-CoA -> CH3-CO-S-CoA + corrinoid/iron-sulfur protein (under anaerobic conditions) [Lu 1991, Roberts 1992, Menon 1998]; CO + methyl-X + HS-CoA -> CH3-CO-S-CoA + HX [Lu 1991, Roberts 1992, Menon 1998, Lu 1990, Kasmi 1994, Menon 1999]; enzyme catalyses the CoA/acetyl-CoA exchange [Lu 1991]; CH3-tetrahydrofolate + CO + HS-CoA -> CH3-CO-S-CoA + tetrahydrofolate (this multistep reaction involves four proteins: CO dehydrogenase, methyltransferase, the corrinoid/iron-sulfur protein and ferredoxin) [Roberts 1992]; CH3I + CO + HS-CoA -> CH3-CO-S-CoA + HI [Roberts 1992, Lu 1990]; CH3-tetrahydrofolate + CO + HS-CoA -> CH3-CO-S-CoA + tetrahydrofolate [Menon 1998, Lu 1990, Menon 1999]; mechanism by which acetyl-CoA is assembled at the A-cluster and mechanism of CO2 reduction at the C-cluster, overview [Doukov 2002]; CH3-tetrahydrofolate + CO + HS-CoA -> CH3-CO-S-CoA + tetrahydrofolate (The methyltransferase catalyses the reaction of CH3-H4folate with the corrinoid/iron-sulfur protein to form a methylcobalt species. The Ni/Fe-S enzyme CO dehydrogease then catalyses the final steps in the formation of acetyl-CoA.) [Kasmi 1994]; CO + H2O <=> CO2 + H+ + electron (the multienzyme complex catalyses the reversible oxidation of CO to CO2) [Tan 2002]; CO + H2O <=> CO2 + H+ + electron (the NiFe4S4-5C cluster catalyses the reversible oxidation of CO to CO2) [Tan 2003]; CH3-(corrinoid/iron-sulfur protein) + CO + HS-CoA -> CH3-CO-S-CoA + corrinoid/iron-sulfur protein [Bramlett 2003]; CO + methyl-X + HS-CoA -> CH3-CO-S-CoA + HX (acetyl-CoA synthase catalyses acetyl-CoA synthesis, an intermediate step is the transfer of the cobalt-bound methyl group from methylated corrinoid/iron-sulfur protein to the acetyl-CoA synthase) [Seravalli 2001]; CO2 + H+ + electron -> CO + H2O (CO dehydrogenase catalyses the two-electron reduction of CO2 to CO) [Seravalli 2001]; methylcobinamide, methylcobalamin, and CH3-(Me3-benzimidazolyl)cobamide are substrates of the acetyl-CoA synthase, methylcobalamin is 2000fold less reactive than methylcobinamide, CO dehydrogenase catalyses the CO-dependent reduction of methylcobinamide 10000fold faster than that of methylcobalamin [Seravalli 2001]; CoA is the last substrate to bind and CO and the methyl group bind randomly as the first substrate in acetyl-CoA synthesis. In pulse-chase experiments, up to 100% of the methyl groups and CoA and up to 60-70% of the CO employed in the pulse phase can be trapped in the product acetyl-CoA [Seravalli 2008]
Substrates and products in Moorella thermoacetica: acetyl-CoA + corrinoid protein -> CoA + CO + methylcorrinoid protein (Fd-II can act as a redox mediator by accepting electrons from the acetyl-ACS intermediate and by serving as the initial reducing agent linked to formation of the Ni1+-CO catalytic intermediate) [Bender 2011]
Cofactors in Moorella thermoacetica: acetyl-CoA [Bender 2011]; Ferredoxin (Fd-II, which harbors two [4Fe-4S] clusters and is an electron acceptor for CODH, serves as a redox activator of ACS. Catalytic one-electron redox-active species in the CO/acetyl-CoA exchange reaction. Incubation of ACS with Fd-II and CO leads to the formation of the NiFeC species. FdII is purified from Moorella thermoacetica, overview) [Bender 2011]
Metals and ions in Moorella thermoacetica: Fe (corrinoid/iron-sulfur protein required) [Lu 1991, Roberts 1992, Menon 1998, Lu 1990, Roberts 1989, Kasmi 1994, Menon 1999, Tan 2002, Tan 2003, Bramlett 2003]; Fe (the enzyme-bound complex can be described as an [NiFe3-4S4]-acetyl complex) [Lu 1991]; Ni (the enzyme-bound complex can be described as an [NiFe3-4S4]-acetyl complex) [Lu 1991]; CO (a cobalt-containing Co/Fe-S component of multienzyme complex serves as a methyl carrier in the pathway of methane synthesis from acetate) [Menon 1998, Menon 1999]; Cu2+ (the enzyme has a metallocofactor containing iron, sulfur, copper, and nickel, the cofactor responsible for the assembly of acetyl-CoA contains a [Fe4S4] cubane bridged to a copper-nickel binuclear site) [Doukov 2002]; Fe2+ (the enzyme has a metallocofactor containing iron, sulfur, copper, and nickel, the cofactor responsible for the assembly of acetyl-CoA contains a [Fe4S4] cubane bridged to a copper-nickel binuclear site) [Doukov 2002]; Ni2+ (the enzyme has a metallocofactor containing iron, sulfur, copper, and nickel, instead of a [Fe4S4] cubane bridged to a mononuclear Ni site, the Ni is part of a Fe-[NiFe3S4] cluster) [Doukov 2002]; a nucleophilic metal center on enzyme is the active site which accepts the methyl group from the methylated corrinoid/iron-sulfur protein [Lu 1990]; Ni (enzyme contains nickel in the A-cluster of the enzyme) [Tan 2002, Tan 2003, Bramlett 2003]; Fe (the Ni-Fe4S4-5C cluster of enzyme catalyses the reversible reduction of CO2 to CO and is located in the beta-subunit.) [Tan 2003]; Ni (the Ni-Fe4S4-5C cluster of enzyme catalyses the reversible reduction of CO2 to CO and is located in the beta-subunit.) [Tan 2003]; Cu is not required for enzyme activity [Bramlett 2003]; CO (cobalt is the active site for the methyltransfer reaction) [Seravalli 2001]; Cu+ (capture of Ni2+, Cu+ and Zn2+ by thiolate sulfurs of an N2S2Ni complex) [Golden 2003]; Ni2+ (capture of Ni2+, Cu+ and Zn2+ by thiolate sulfurs of an N2S2Ni complex) [Golden 2003]; Zn2+ (capture of Ni2+, Cu+ and Zn2+ by thiolate sulfurs of an N2S2Ni complex) [Golden 2003]; Nickel structural analogues of the bimetallic reaction center in acetyl CoA synthase: A Ni-Ni Model with bound CO [Linck 2003]; copper (the acetyl-CoA synthase active site contains a [4Fe-4S] cluster bridged to a binuclear Cu-Ni site. Distorted Cu(I)-S3 site in the fully active enzyme in solution. Average Cu-S bond length of 2.25 A and a metal neighbor at 2.65 A, consistent with the Cu-Ni distance observed in the crystal structure. Cu-SCoA intermediate in the mechanism of acetyl-CoA synthesis. Essential and functional role for copper in the enzyme) [Seravalli 2003]
Metals and ions in Moorella thermoacetica: Iron (the acetyl-CoA synthase active site contains a [4Fe-4S] cluster bridged to a binuclear Cu-Ni site) [Seravalli 2003]; Nickel (the acetyl-CoA synthase active site contains a [4Fe-4S] cluster bridged to a binuclear Cu-Ni site. Distorted Cu(I)-S3 site in the fully active enzyme in solution. Average Cu-S bond length of 2.25 A and a metal neighbor at 2.65 A, consistent with the Cu-Ni distance observed in the crystal structure) [Seravalli 2003]; Iron (Mössbauer and EPR study of enzyme alpha-subunit. About 70% contain [Fe4S4]1+ cubanes, and 30% contain [Fe4S4]2+ cubanes suggesting an extremely low [Fe4S4] 1+/2+ reduction potential) [Bramlett 2006]; Nickel (two electrons are required for reductive activation of enzyme, starting from the oxidized state containing Ni2+. A Ni0 state may form upon reductive activation and reform after each catalytic cycle) [Bramlett 2006]; Iron (binding of Ni to the A-cluster slows the reduction kinetics of the [Fe4S4]2+ cubane. An upper limit of two electrons per a subunit are transferred from titanium(III) citrate to the Ni subcomponent of the A-cluster during reductive activation. These electrons are accepted quickly relative to the reduction of the [Fe4S4]2+ cubane. This reduction is probably a prerequisite for methyl group transfer) [Tan 2008]; Nickel (binding of Ni to the A-cluster slows the reduction kinetics of the [Fe4S4]2+ cubane. An upper limit of two electrons per a subunit are transferred from titanium(III) citrate to the Ni subcomponent of the A-cluster during reductive activation. These electrons are accepted quickly relative to the reduction of the [Fe4S4]2+ cubane. This reduction is probably a prerequisite for methyl group transfer) [Tan 2008]; Ni2+ (formation of the NiFeC species) [Bender 2011]
Activators (+) in Moorella thermoacetica: neither ATP nor phosphate stimulate the exchange [Ragsdale 1985]; CO (two effects: stimulation and inhibition on CoA/acetylCoA exchange) [Lu 1991]; Ferredoxin (stimulates the rate of synthesis of acetyl-CoA 4fold, Km is 0.0034 mM) [Roberts 1992]; Ferredoxin (stimulation of acetyl-CoA synthesis from methyl iodide, maximum at 1 nmol ferredoxin/15 nmol of enzyme) [Lu 1990]; reductive activation of the enzyme by ferrdoxin, mechanism, detailed overview [Bender 2011]
Inhibitors (-) in Moorella thermoacetica: 5,5'dithiobis-(2-nitrobenzoic acid) (inhibits the acetyl-CoA/CO exchange reaction) [Ragsdale 1985]; Mersalyl acid (inhibits the acetyl-CoA/CO exchange reaction) [Ragsdale 1985]; methyl iodide (inhibits the acetyl-CoA/CO exchange reaction) [Ragsdale 1985]; no inhibition of the exchange reaction by methyl- and phenylglyoxal, and butanedione [Ragsdale 1985]; Sodium dithionite (inhibits the acetyl-CoA/CO exchange reaction) [Ragsdale 1985]; CN- (inhibitor on the CoA/acetyl-CoA exchange, 98% inhibition at 1.2 mM) [Lu 1991]; CO (non-competitive inhibitor on the CoA/acetyl-CoA exchange, the Ni-Fe-C-center appears to be the inhibitor site for CO) [Lu 1991]; CO2 (inhibitor on the CoA/acetyl-CoA exchange) [Lu 1991]; dephospho-CoA (inhibitor on the CoA/acetyl-CoA exchange, 75% inhibition at 0.44 mM) [Lu 1991]; desulfo-CoA (inhibitor on the CoA/acetyl-CoA exchange, 30% mM at 2.1 mM) [Lu 1991]; N2O (inhibitor on the CoA/acetyl-CoA exchange) [Lu 1991]; CoA (at concentration above 10 mM, 50% inhibition of acetyl-CoA synthesis from methyl iodide at 15 mM) [Lu 1990]; CO (inhibits the methyl group transfer reaction and synthesis of acetyl-CoA) [Tan 2002]; Dithionite (inhibits reverse methyl group transfer, when it is preincubated with methylated enzyme but not when it is preincubated with Co+-iron-sulfur protein) [Tan 2002]; Ti3+-citrate (inhibits reverse methyl group transfer, when it is preincubated with methylated enzyme but not when it is preincubated with Co+-iron-sulfur protein) [Tan 2002]; CO (the complete alpha2beta2 enzyme exhibits strong cooperative inhibition, isolated alpha is weakly inhibited, apparently by a single CO with Ki = 1.5 mM. Absence of strong cooperative inhibition of CO in mutant enzymes A265M and AA110C) [Tan 2005]; Cu2+ [Bender 2011]; Fe2+ (in cofactor ferredoxin(II), which harbors two [4Fe-4S] clusters) [Bender 2011]; Zn2+ [Bender 2011]
Ki in Moorella thermoacetica: 0.4 mM for CO (pH 7.0, 25°C, under anaerobic conditions, noncompetitive with respect to acetyl-CoA) [Lu 1991]; 1.5 mM for CO (the complete alpha2beta2 enzyme exhibits strong cooperative inhibition, isolated alpha is weakly inhibited, apparently by a single CO with Ki = 1.5 mM) [Tan 2005]
KM in Moorella thermoacetica: 4.3 mM for CoA (pH 7.3, 22°C, acetyl-CoA synthesis from methyl iodide) [Lu 1990]; 14.7 mM for CH3I (pH 7.3, 22°C) [Lu 1990]
kcat in Moorella thermoacetica: stopped-flow analysis of two steps within the catalytic cycle [Tan 2006a]
Specific activity in Moorella thermoacetica: 70 mol of CO exchanged per min/mol of enzyme [Ragsdale 1985]; 28 µmol/min/mg (40°C, CoA/acetyl-CoA exchange) [Lu 1991]; 0.12 µmol/min/mg (pH 6.8, acetyl-CoA synthesis, in absence of ferredoxin II) [Roberts 1992]; 0.41 µmol/min/mg (pH 6.8, acetyl-CoA synthesis, in presence of 1 mM ferrous ammonium sulfate) [Roberts 1992]; 0.49 µmol/min/mg (pH 6.8, acetyl-CoA synthesis, in presence of ferredoxin II) [Roberts 1992]; 0.74 µmol/min/mg (pH 6.8, acetyl-CoA synthesis, in presence of 4 mM ATP) [Roberts 1992]; 0.8 µmol/min/mg (pH 6.8, acetyl-CoA synthesis, in absence of ATP and Fe2+) [Roberts 1992]
Function in Moorella thermoacetica: bifunctional carbon monoxide dehydrogenase/acetyl-CoA synthase, the different active sites of this bifunctional enzyme complex are connected via a channel, 138 angstroms long, that provides a conduit for carbon monoxide generated at the C-cluster on one subunit to be incorporated into acetyl-CoA at the A-cluster on the other subunit. The enzyme catalyzes two different reactions. The C-cluster in the CODH subunit generates CO from CO2, while the A-cluster of the ACS subunit combines the CO with CoA and a methyl group to form acetyl-CoA [Doukov 2002]; physiological function (CODH/ACS is used in the degradation of acetyl-CoA to form methane and CO2) [Doukov 2002]; physiological function (acetyl-CoA synthase, ACS, a subunit of the bifunctional CO dehydrogenase/acetyl-CoA synthase, CODH/ACS, complex of Moorella thermoacetica requires reductive activation in order to catalyze acetyl-CoA synthesis and related partial reactions, including the CO/acetyl-CoA exchange reaction) [Bender 2011]
Variants in Moorella thermoacetica: A110C (absence of strong cooperative inhibition of CO which characterizes wild-type enzyme) [Tan 2005]; A222L (the bifunctional mutant enzyme is not able to synthesize acetyl-CoA using CO2 as substrate) [Tan 2005]; A265M (absence of strong cooperative inhibition of CO which characterizes wild-type enzyme) [Tan 2005]; A219F (mutant designed to block the tunnel through which CO and CO2 migrate. Metal clusters are properly assembled but only slowly reducible by CO. Mutant shows impaired ability of CO to migrate through the tunnel to the C-cluster and reduced catalytic activity, no cooperative CO inhibition is observed) [Tan 2006b]; A578C (mutant designed to block the tunnel through which CO and CO2 migrate. Metal clusters are properly assembled but only slowly reducible by CO. Mutant shows impaired ability of CO to migrate through the tunnel to the C-cluster and reduced catalytic activity, no cooperative CO inhibition is observed) [Tan 2006b]; F70W (mutant designed to block the region that connects the tunnel at the betabeta interface with a water channel also located at the interface. Metal clusters are properly assembled but only slowly reducible by CO. Mutant shows impaired ability of CO to migrate through the tunnel to the C-cluster and reduced catalytic activity, no cooperative CO inhibition is observed) [Tan 2006b]; L215F (mutant designed to block the tunnel through which CO and CO2 migrate. Metal clusters are properly assembled but only slowly reducible by CO. Mutant shows impaired ability of CO to migrate through the tunnel to the C-cluster and reduced catalytic activity, no cooperative CO inhibition is observed) [Tan 2006b]; N101Q (mutant designed to block the region that connects the tunnel at the betabeta interface with a water channel also located at the interface. Metal clusters are properly assembled but only slowly reducible by CO. Mutant shows impaired ability of CO to migrate through the tunnel to the C-cluster and reduced catalytic activity, no cooperative CO inhibition is observed) [Tan 2006b]; A110C (mutant designed to block the CO-migrating tunnel in the alpha-subunit. Electron paramagnetic resonance spectra indicates that the A-cluster is properly assembled. ACS activity is similar to that of the wild-type recombinant Ni-activated alpha-subunit) [Tan 2008]; A222L (mutant designed to block the CO-migrating tunnel in the alpha-subunit. Electron paramagnetic resonance spectra indicates that the A-cluster is properly assembled. ACS activity is similar to that of the wild-type recombinant Ni-activated alpha-subunit) [Tan 2008]
Subunits in Moorella thermoacetica: dimer (alpha,beta) [Lu 1991, Roberts 1989]; overall enzyme structure, channels, and protein-protein interactions, the beta domains are responsible for CO2/CO chemistry and contain the B-, C-, and D-clusters, detailed overview [Doukov 2002]; tetramer (alpha2beta2 heterotetramer, the beta2 domains form the center of the complex) [Doukov 2002]; tetramer (alpha,beta, containing two unique Ni-Fe-S active sites connected by a molecular tunnel) [Tan 2003, Bramlett 2003]; heterotetramer (CODH and ACS make up the two subunits of a 310 kDa alpha2beta2 heterotetrameric enzymatic complex) [Bender 2011]
Molecular weight in Moorella thermoacetica: 150000 Da [Lu 1991, Roberts 1989]; 310000 Da [Doukov 2002]
pH optimum in Moorella thermoacetica: 5.3 [Ragsdale 1985]; 6.7-7 (optimum for CoA/acetyl-CoA exchange) [Lu 1991]; 5.4 (CO/acetyl-CoA exchange reaction) [Roberts 1992]; 5.8 (Tris-maleate buffer, the rate of acetyl-CoA synthesis increases with decreasing pH, at pH values below 5.8 the rate of acetyl-CoA synthesis decreases slightly) [Lu 1990]; 6.2 (acetyl-CoA exchange assay at) [Bender 2011]; 7.6 (methylation reaction assay at) [Bender 2011]
Temperature optimum in Moorella thermoacetica: 50 °C [Ragsdale 1985]; 22 °C (acetyl-CoA exchange assay at room temperature) [Bender 2011]; 45 °C (methylation reaction assay at) [Bender 2011]
Temperature range in Moorella thermoacetica: 25-35 °C (in 10 mM Tris-maleate buffer and pH 5.8, the rate of acetyl-CoA synthesis is increased 2fold at 25°C to 35°C) [Roberts 1992]
Thermal stability in Moorella thermoacetica: 67 °C (the recombinant enzyme: 10 min, 10% loss of activity, the wild-type enzyme: 10 min, no loss of activity) [Roberts 1989]; 75 °C (the wild-type enzyme: 10 min, 50% loss of activity) [Roberts 1989]
Stability in Moorella thermoacetica: reactions in presence of DTT, since enzyme requires strictly anaerobic conditions for stability [Lu 1991]; the acetyl-CoA synthesis is dependent on ionic strength, the CO/acetyl-CoA exchange is independent of ionic strength [Roberts 1992]
Crystal structure in Moorella thermoacetica: sitting drop vapor diffusion at room temperature in a Coy anaerobic chamber, 0.005 ml of protein solution containing 40-60 mg/ml CODH/ACS in 50 mM Tris, pH 7.6, are mixed with 0.0075 ml of reservoir solution containing 8% polyethylene glycol MME 5000, 20% glycerol, 200 mM calcium acetate, 100 mM PIPES, pH 6.5, and 2 mM dithioerythritol, X-ray diffraction structure determination and analysis at 2.2 A resolution, multiwavelength anomalous dispersion techniques, molecular replacement [Doukov 2002]; a 2.5 A resolution structure of xenon-pressurized CODH/ACS, examination of the nature of gaseous cavities within the enzyme. The cavity calculation program CAVENV accurately predicts the channels connecting the C- and A-clusters, with 17 of 19 xenon binding sites within the predicted regions. The enzyme has a channel for a small substrate, a channel plug, a flexible acetyl-CoA synthase subunit that can open to interact with a large substrate, and an interdomain cavity to putatively bind a medium-sized substrate [Doukov 2008]; structures of the 310 kDa bifunctional CODH/acetyl-CoA synthase complex bound both with a substrate H2O/OH- molecule and with a cyanide inhibitor. Both in native crystals and identical crystals soaked in a solution containing potassium cyanide, the substrateH2O/OH- molecule exhibits binding to the unique Fe site of the C-cluster. Cyanide binding is also observed in a bent conformation to Ni of the C-cluster, adjacent the substrate H2O/OH-molecule. The bridging sulfide is not present in either structure. Findings do not support a fifth, bridging sulfide playing a catalytic role in the enzyme mechanism [Kung 2009]; 49 kDa fragment containing residues 311-729 of the intact enzym. In the fragment, domains A2 and A3 have significantlymoved to each other, corresponding to a rotation around a hinge region located close to the C-terminus of the long interdomain helix [Volbeda 2009]; crystal structure of recombinant ACS lacking the N-terminal domain that interacts with carbon monoxide dehydrogenase shows a large reorganization of the remaining two globular domains, producing a narrow cleft of suitable size, shape, and nature to bind CoA. Sequence comparisons with homologous archaeal enzymes that naturally lack the N-terminal domain show that many amino acids lining this cleft are conserved. Besides the typical [4Fe-4S] center, the A-cluster contains only one proximal metal ion that is most likely Cu or Zn. Incorporation of a functional Ni2Fe4S4 A-cluster would require only minor structural rearrangements [Volbeda 2009]
Cloning in Moorella thermoacetica: the gene has been cloned into Escherichia coli and found to be within an 11 kb gene cluster, recombinant enzyme is inactive [Roberts 1989]; expression in Escherichia coli [Seravalli 2008]; expression of a 49 kDa fragment containing residues 311-729 of the intact enzyme and a C-terminal His tag, in Escherichia coli [Volbeda 2009]; expression of C-terminally His-tagged enzyme in Escherichia coli strain BL21(DE3) from a pet29a(+) vector [Bender 2011]
Purification in Moorella thermoacetica: native enzyme by anion exchange and hydrophobic interaction chromatography, followed by hydroxylapatite chromatography, gel filtration, and CoA affinity chromatography [Ragsdale 1985]; recombinant C-terminally His-tagged enzyme from Escherichia coli strain BL21(DE3) by nickel affinity chromatography under a N2 atmosphere [Bender 2011]
Renaturation in Moorella thermoacetica: purified recombinant ACS is Ni-reconstituted in the elution buffer with 6 equivalents of NiCl2 for 2 or 3 days at 27°C or at 45°C [Bender 2011]

Enzyme: EC 2.3.1.169: CO-methylating acetyl-CoA synthase.
Class: Transferases > Acyltransferases > Transferring groups other than aminoacyl groups
Synonyms: ACDS multienzyme complex, acetyl-CoA decarbonylase/synthase multienzyme complex, acetyl-CoA decarboxylase/synthase, Acetyl-CoA synthase, Acetyl-coenzyme A synthase, acetyl-coenzyme A synthase/carbon monoxide dehydrogenase, ACS/CODH, ACSCh, Carbon monoxide dehydrogenase, carbon monoxide dehydrogenase-corrinoid enzyme complex, carbon monoxide dehydrogenase/acetyl coenzyme A synthase, carbon monoxide dehydrogenase/acetyl-CoA synthase, carbon monoxide dehydrogenase/acetyl-coenzyme A synthase, CDH1, Cdh2, CO dehydrogenase, CO dehydrogenase enzyme complex, CO dehydrogenase/acetyl CoA synthase, CO dehydrogenase/acetyl coenzyme A synthase, CO dehydrogenase/acetyl-CoA synthase, CODH, CODH/ACS, CODH/ASC, KSU1_D0226, KSU1_D0227, multienzyme carbon monoxide dehydrogenase complex, multienzyme CO dehydrogenase/acetyl-CoA synthase complex
BRENDA pathways: reductive acetyl coenzyme A pathway
MetaCyc pathways: methanogenesis from acetate; reductive acetyl coenzyme A pathway I (homoacetogenic bacteria)
Protein in Moorella thermoacetica: studied in [Ragsdale 1985, Lu 1991, Menon 1998, Lu 1990, Kasmi 1994, Menon 1999, Tan 2002, Tan 2003, Bramlett 2003, Seravalli 2001, Tan 2005, Golden 2003, Linck 2003, Seravalli 2003, Bramlett 2006, Tan 2006a, Tan 2006b, Tan 2008, Bender 2011]; DSM 521 [Roberts 1992, Roberts 1989]; P27989 (formerly Clostridium thermoaceticum) [Doukov 2002]; bifunctional carbon monoxide dehydrogenase/acetyl-CoA synthase [Doukov 2008, Kung 2009]; P27988 [Seravalli 2008, Volbeda 2009]
Names used in Moorella thermoacetica: carbon monoxide dehydrogenase/acetyl-CoA synthase [Doukov 2002]; carbon monoxide dehydrogenase/acetyl-coenzyme A synthase [Doukov 2002]; CODH/ACS [Doukov 2002]; acetyl-coenzyme A synthase/carbon monoxide dehydrogenase [Tan 2005]; ACS/CODH [Tan 2005, Golden 2003]

References:
[Ragsdale 1985] Ragsdale, S.W.; Wood, H.G. Acetate biosynthesis by acetogenic bacteria. Evidence that carbon monoxide dehydrogenase is the condensing enzyme that catalyzes the final steps of the synthesis (1985), J. Biol. Chem., 260, 3970-3977.
[Lu 1991] Lu, W.P.; Ragsdale, S.W. Reductive activation of the coenzyme A/acetyl-CoA isotopic exchange reaction catalyzed by carbon monoxide dehydrogenase from Clostridium thermoaceticum and its inhibition by nitrous oxide and carbon monoxide (1991), J. Biol. Chem., 266, 3554-3564.
[Roberts 1992] Roberts, J.R.; Lu, W.P.; Ragsdale, S.W. Acetyl-coenzyme A synthesis from methyltetrahydrofolate, CO, and coenzyme A by enzymes purified from Clostridium thermoaceticum: Attainment of in vivo rates and identification of rate-limiting steps (1992), J. Bacteriol., 174, 4667-4676.
[Menon 1998] Menon, S.; Ragsdale, S.W. Role of the [4Fe-4S] cluster in reductive activation of the cobalt center of the corrinoid iron-sulfur protein from Clostridium thermoaceticum during acetate biosynthesis (1998), Biochemistry, 37, 5689-5698.
[Doukov 2002] Doukov, T.I.; Iverson, T.M.; Seravalli, J.; Ragsdale, S.W.; Drennan, C.L. A Ni-Fe-Cu center in a bifunctional carbon monoxide dehydrogenase/acetyl-CoA synthase (2002), Science, 298, 567-572.
[Lu 1990] Lu, W.P.; Harder, S.R.; Ragsdale, S.W. Controlled potential enzymology of methyl transfer reactions involved in acetyl-CoA synthesis by CO dehydrogenase and the corrinoid/iron-sulfur protein from Clostridium thermoaceticum (1990), J. Biol. Chem., 265, 3124-3133.
[Roberts 1989] Roberts, D.L.; James-Hagstrom, J.E.; Garvin, D.K.; Gorst, C.M.; Runquist, J.A.; Baur, J.R.; Haase, F.C.; Ragsdale, S.W. Cloning and expression of the gene cluster encoding key proteins involved in acetyl-CoA synthesis in Clostridium thermoaceticum: carbon monoxide dehydrogenase, the corrinoid/iron-sulfur protein, and methyltransferase (1989), Proc. Natl. Acad. Sci. USA, 86, 32-36.
[Kasmi 1994] Kasmi, A.E.; Rajasekharan, S.; Ragsdale, S.W. Anaerobic pathway for conversion of the methyl group of aromatic methyl ethers to acetic acid by Clostridium thermoaceticum (1994), Biochemistry, 33, 11217-11224.
[Menon 1999] Menon, S.; Ragsdale, S.W. The role of an iron-sulfur cluster in an enzymic methylation reaction: Methylation of CO dehydrogenase/acetyl-CoA synthase by the methylated corrinoid iron-sulfur protein (1999), J. Biol. Chem., 274, 11513-11518.
[Tan 2002] Tan, X.S.; Sewell, C.; Lindahl, P.A. Stopped-flow kinetics of methyl group transfer between the corrinoid-iron-sulfur protein and acetyl-Coenzyme A synthase from Clostridium thermoaceticum (2002), J. Am. Chem. Soc., 124, 6277-6284.
[Tan 2003] Tan, X.; Sewell, C.; Yang, Q.; Lindahl, P.A. Reduction and methyl transfer kinetics of the a subunit from acetyl Coenzyme A synthase (2003), J. Am. Chem. Soc., 125, 318-319.
[Bramlett 2003] Bramlett, M.R.; Tan, X.; Lindahl, P.A. Inactivation of acetyl-CoA synthase/carbon monoxide dehydrogenase by copper (2003), J. Am. Chem. Soc., 125, 9316-9317.
[Seravalli 2001] Seravalli, J.; Brown, K.L.; Ragsdale, S.W. Acetyl Coenzyme A synthesis from unnatural methylated corrinoids: Requirement for "Base-Off" coordination at cobalt (2001), J. Am. Chem. Soc., 123, 1786-1787.
[Tan 2005] Tan, X.; Loke, H.K.; Fitch, S.; Lindahl, P.A. The tunnel of acetyl-coenzyme A synthase/carbon monoxide dehydrogenase regulates delivery of CO to the active site (2005), J. Am. Chem. Soc., 127, 5833-5839.
[Golden 2003] Golden, M.L.; Rampersad, M.V.; Reibenspies, J.H.; Darensbourg, M.Y. Capture of NiII, CuI and ZnII by thiolate sulfurs of an N2S2Ni complex: A role for a metallothiolate ligand in the acetyl-coenzyme A synthase active site (2003), Chem. Commun. (Camb.), 2003, 1824-1825.
[Linck 2003] Linck, R.C.; Spahn, C.W.; Rauchfuss, T.B.; Wilson, S.R. Structural analogues of the bimetallic reaction center in acetyl CoA synthase: A Ni-Ni Model with bound CO (2003), J. Am. Chem. Soc., 125, 8700-8701.
[Seravalli 2003] Seravalli, J.; Gu, W.; Tam, A.; Strauss, E.; Begley, T.P.; Cramer, S.P.; Ragsdale, S.W. Functional copper at the acetyl-CoA synthase active site (2003), Proc. Natl. Acad. Sci. USA, 100, 3689-3694.
[Bramlett 2006] Bramlett, M.R.; Stubna, A.; Tan, X.; Surovtsev, I.V.; Muenck, E.; Lindahl, P.A. Moessbauer and EPR study of recombinant acetyl-CoA synthase from Moorella thermoacetica (2006), Biochemistry, 45, 8674-8685.
[Tan 2006a] Tan, X.; Surovtsev, I.V.; Lindahl, P.A. Kinetics of CO insertion and acetyl group transfer steps, and a model of the acetyl-CoA synthase catalytic mechanism (2006), J. Am. Chem. Soc., 128, 12331-12338.
[Tan 2006b] Tan, X.; Volbeda, A.; Fontecilla-Camps, J.C.; Lindahl, P.A. Function of the tunnel in acetylcoenzyme A synthase/carbon monoxide dehydrogenase (2006), J. Biol. Inorg. Chem., 11, 371-378.
[Doukov 2008] Doukov, T.I.; Blasiak, L.C.; Seravalli, J.; Ragsdale, S.W.; Drennan, C.L. Xenon in and at the end of the tunnel of bifunctional carbon monoxide dehydrogenase/acetyl-CoA synthase (2008), Biochemistry, 47, 3474-3483.
[Seravalli 2008] Seravalli, J.; Ragsdale, S.W. Pulse-chase studies of the synthesis of acetyl-CoA by carbon monoxide dehydrogenase/acetyl-CoA synthase: evidence for a random mechanism of methyl and carbonyl addition (2008), J. Biol. Chem., 283, 8384-8394.
[Tan 2008] Tan, X.; Lindahl, P.A. Tunnel mutagenesis and Ni-dependent reduction and methylation of the alpha subunit of acetyl coenzyme A synthase/carbon monoxide dehydrogenase (2008), J. Biol. Inorg. Chem., 13, 771-778.
[Kung 2009] Kung, Y.; Doukov, T.I.; Seravalli, J.; Ragsdale, S.W.; Drennan, C.L. Crystallographic snapshots of cyanide- and water-bound C-clusters from bifunctional carbon monoxide dehydrogenase/acetyl-CoA synthase (2009), Biochemistry, 48, 7432-7440.
[Volbeda 2009] Volbeda, A.; Darnault, C.; Tan, X.; Lindahl, P.A.; Fontecilla-Camps, J.C. Novel domain arrangement in the crystal structure of a truncated acetyl-CoA synthase from Moorella thermoacetica (2009), Biochemistry, 48, 7916-7926.
[Bender 2011] Bender, G.; Ragsdale, S. Evidence that ferredoxin interfaces with an internal redox shuttle in acetyl-CoA synthase during reductive activation and catalysis (2011), Biochemistry, 50, 276-286.